role of Syc1p in mRNA 3'-end processing
Organism: Saccharomyces cerevisiae S288C
Type: Gene Ontology causal activity model
Gene products: SYC1

Activities:
1. RNA binding, enabled by SYC1 [curator inference: PMID 12819204]
   occurs in: mRNA cleavage and polyadenylation specificity factor complex [PMID 12819204]
   part of: negative regulation of mRNA 3'-end processing [PMID 16431986]